A KEGG ortholog group

Pathways
  Plant-pathogen interaction (map04626)

This ortholog is R protein L6.
KEGG ortholog K13477
Symbol: L6

References
  Lawrence GJ et al. The L6 gene for flax rust resistance is related to the Arabidopsis bacterial resistance gene RPS2 and the tobacco viral resistance gene N. Plant Cell 7:1195-206 (1995) PMID:7549479
